Pathway figure: Reactions of the proline metabolic pathway
Paper: Proline Mechanisms of Stress Survival. Xinwen Liang, et al. Antioxid Redox Signal. 2013 Sep 20;19(9):998-1011. PMC3763223, F1

Caption: Reactions of the proline metabolic pathway. Proline (Pro) is synthesized from glutamate (Glu) starting with the enzymes glutamate kinase (GK) and γ-glutamyl phosphate reductase (GPR), which in plants and animals are fused together in the bifunctional enzyme P5C synthetase (P5CS). The intermediate, γ-glutamate-semialdehyde (GSA), spontaneously cyclizes to Δ1-pyrroline-5-carboxylate (P5C), which is then reduced to proline by P5C reductase (P5CR). Alternatively, GSA/P5C can be generated from ornithine and ornithine-δ-aminotransferase (OAT). Proline is oxidized back to glutamate by proline dehydrogenase (PRODH) and P5C dehydrogenase (P5CDH) in the mitochondrion. PRODH couples proline oxidation to the reduction of ubiquinone (CoQ) in the electron transport chain (ETC). In Gram-negative bacteria, PRODH and P5CDH domains are fused together in the PutA protein.
